Automatic matches of the figure's words to Homo sapiens gene names (unchecked): NOD1, NOD2, MIR155

Caption: Figure 1. The proposed T4SS-dependent activation of miR-155 expression in macrophages during H. pylori infection. The T4SS, specific to virulent H. pylori strains, induced NFκB dependent miR-155 expression, in addition to the known activation by H. pylori MAMPs via TLR and NOD1/-2 pattern recognition receptor signaling. T4SS-dependent miR-155 expression, represented by (?), may be directly dependent on an unidentified cellular receptor, or on an indirect activation pathway. miR-155 was found to target a number of pro-apoptotic genes in macrophages, and conferred an anti-apoptotic effect upon infection in the presence of a DNA damage inducing reagent. It is speculated that miR-155 expression could prolong macrophage survival in the inflammatory microenvironment, which could contribute ultimately to the deregulation of pro-inflammatory responses, increased expression of proinflammatory mediators e.g., IL-8 and IL-6 and pathology progression observed during H. pylori infection. MAMP, microbe-associated molecular pattern; NOD, nucleotide oligomerization domain; ROS, reactive oxygen species; RNS, reactive nitrogen species; T4SS, type IV secretion system; TLR, Toll-like receptor.
Paper: Sensing the enemy. Manuel Koch, et al. Virulence. 2012 Oct 1;3(6):525-528. PMC3524155
Pathway figure: Sensing the enemy
